hyosamine (cpd47903) in ModelSEED biochemistry

formula C7H18N2O3, charge 2, mass 178.231; SMILES C[NH2+][C@H]1C[C@@H]([NH3+])[C@H](O)[C@@H](O)[C@@H]1O; InChIKey UVMKZRHHUOWSAC-VOQCIKJUSA-P

MetaCyc CPD-25589

Formed in:
- S-Adenosyl-L-methionine + 2-Deoxystreptamine <=> S-Adenosyl-homocysteine + H+ + hyosamine (rxn60647)
Consumed in:
- UDP-D-galactopyranose + hyosamine <=> UDP + H+ + 3-N-methylgalacamine (rxn58915)